# DYRK2

Organism: Oryctolagus cuniculus
Source: iPTMnet
Note: the organism is that of the substrates

Substrates (phosphorylation sites) (1):
- GYS1 (glycogen synthase 1): S641 (UniProt); PMID 14593110
